MNXR104804: NAD(P) transhydrogenase

Reaction: PMF [side 1] + NADH [side 2] + NADP(+) [side 2] = PMF [side 2] + NADPH [side 2] + NAD(+) [side 2]
Mass and charge balanced. Transport between compartments.
EC numbers: 1.6.1.2 (Transferred entry: 7.1.1.1); 1.6.1.5 (Transferred entry: 7.1.1.1); 7.1.1.1 (proton-translocating NAD(P)(+) transhydrogenase)

The same reaction in each source database:
- BiGG THD1m (NAD(P) transhydrogenase): H+ [mitochondrion] + Nicotinamide adenine dinucleotide [mitochondrion] + Nicotinamide adenine dinucleotide phosphate - reduced [mitochondrion] = H+ [cytosol] + Nicotinamide adenine dinucleotide - reduced [mitochondrion] + Nicotinamide adenine dinucleotide phosphate [mitochondrion]
- MetaCyc TRANS-RXN0-277: NADPH [inside] + NAD+ [inside] + H+ [inside] <=> NADP+ [inside] + NADH [inside] + H+ [outside]
- ModelSEED rxn27378 (TRANS-RXN0-277.cp): NADH [inside] + NADP [inside] + H+ [outside] = NAD [inside] + NADPH [inside] + H+ [inside]
- VMH THD1m: Nicotinamide adenine dinucleotide phosphate [mitochondrion] + h [cytosol] + Nicotinamide adenine dinucleotide - reduced [mitochondrion] => h [mitochondrion] + Nicotinamide adenine dinucleotide phosphate - reduced [mitochondrion] + Nicotinamide adenine dinucleotide [mitochondrion]
